YNCJ0011W (SGD:S000006714)
GO-CAM causal activity model. Organism: Saccharomyces cerevisiae S288C.

Annotated activities:
- YNCJ0011W acts in translational elongation [curator inference: PMID 9023104]
- YNCJ0011W has triplet codon-amino acid adaptor activity [match to sequence model: PMID 9023104]
Other statements:
- YNCJ0011W (located in cytosol) [curator inference: PMID 9023104]